Organism: Homo sapiens

Regulation collected from pathway and interaction resources:
F2R (Proteinase-activated receptor 1) activates [this gene product] [HPRD, KEGG, SIGNOR, SPIKE, Wang; PMID 10922491, 8290554, 22318735, 22972936, 16189514, 20223821, 21331223]
TBXA2R (Thromboxane A2 receptor) activates (majority of sources) or inhibits [this gene product] [BioGRID, HINT, HPRD, KEGG, Lit-BM-17, SIGNOR, Wang; PMID 10488151, 12399457, 15782186, 10395940, 8290554, 31160049]
GPR35 (G protein-coupled receptor 35) activates [this gene product] [HINT, SIGNOR; PMID 33961781, 36543774, 31160049]
LPAR1 (Lysophosphatidic acid receptor 1) activates [this gene product] [KEGG, KEGG-MEDICUS, SIGNOR, Wang; PMID 15856019, 20331961, 31160049]
S1PR2 (Sphingosine 1-phosphate receptor 2) activates [this gene product] [HPRD, KEGG, SIGNOR, Wang; PMID 10488065, 22863277, 31160049]
ADGRG1 (Adhesion G protein-coupled receptor G1) activates [this gene product] [HINT, SIGNOR; PMID 35418682, 31515243]
LPAR3 (Lysophosphatidic acid receptor 3) activates [this gene product] [Cui2007, KEGG-MEDICUS, SIGNOR, Wang; PMID 15856019, 22863277]
PRKCB (Protein kinase C beta type) acts on [this gene product] [HPRD, PhosphoPoint, SPIKE; PMID 8824244, 16189514]
RGS16 (Regulator of G protein signaling 16) inhibits [this gene product] [HPRD, SPIKE, Wang; PMID 14634662, 16189514]
S1PR4 (Sphingosine 1-phosphate receptor 4) activates [this gene product] [HPRD, KEGG, SPIKE, Wang; PMID 12767884, 16189514]
ADRA1A (Alpha-1A adrenergic receptor) activates [this gene product] [KEGG, SIGNOR; PMID 31160049]
AGTR1 (Type-1 angiotensin II receptor) activates [this gene product] [KEGG, SIGNOR; PMID 21289285]
BDKRB2 (B2 bradykinin receptor) activates [this gene product] [SIGNOR; PMID 31160049]
CCKAR (Cholecystokinin receptor type A) activates [this gene product] [KEGG, SIGNOR; PMID 12853286]
CNR1 (Cannabinoid receptor 1) activates [this gene product] [SIGNOR; PMID 31160049]
CXCR4 (C-X-C chemokine receptor type 4) activates [this gene product] [HPRD, KEGG, KEGG-MEDICUS, Wang; PMID 11994484]
EDNRA (Endothelin-1 receptor) activates [this gene product] [KEGG, SIGNOR; PMID 10199825]
F2RL3 (Proteinase-activated receptor 4) activates [this gene product] [SIGNOR, Wang; PMID 22318735]
FFAR2 (Free fatty acid receptor 2) activates [this gene product] [SIGNOR; PMID 31160049]
FZD3 (Frizzled-3) activates [this gene product] [SIGNOR; PMID 14977528]
GALR2 (Galanin receptor type 2) activates [this gene product] [SIGNOR; PMID 31160049]
GPR174 (Probable G protein-coupled receptor 174) activates [this gene product] [SIGNOR; PMID 31160049]
GPR55 (G protein-coupled receptor 55) activates [this gene product] [SIGNOR; PMID 31160049]
HCRTR2 (Orexin receptor type 2) activates [this gene product] [SIGNOR; PMID 31160049]
HTR6 (5-hydroxytryptamine receptor 6) activates [this gene product] [SIGNOR; PMID 31160049]
ITK (Tyrosine-protein kinase ITK/TSK) activates [this gene product] [SIGNOR; PMID 23454662]
LPAR2 (Lysophosphatidic acid receptor 2) activates [this gene product] [KEGG-MEDICUS, SIGNOR; PMID 15856019]
LPAR5 (Lysophosphatidic acid receptor 5) activates [this gene product] [KEGG-MEDICUS, SIGNOR; PMID 31160049]
LPAR6 (Lysophosphatidic acid receptor 6) activates [this gene product] [KEGG, SIGNOR; PMID 31160049]
NMBR (Neuromedin-B receptor) activates [this gene product] [SIGNOR; PMID 11313903]
NTSR1 (Neurotensin receptor type 1) activates [this gene product] [SIGNOR; PMID 28341345]
P2RY1 (P2Y purinoceptor 1) activates [this gene product] [SIGNOR; PMID 31160049]
P2RY10 (Putative P2Y purinoceptor 10) activates [this gene product] [SIGNOR; PMID 31160049]
P2RY13 (P2Y purinoceptor 13) activates [this gene product] [SIGNOR; PMID 31160049]
P2RY2 (P2Y purinoceptor 2) activates [this gene product] [SIGNOR; PMID 31160049]
P2RY4 (P2Y purinoceptor 4) activates [this gene product] [SIGNOR; PMID 31160049]
P2RY6 (P2Y purinoceptor 6) activates [this gene product] [SIGNOR; PMID 31160049]
PRKACA (cAMP-dependent protein kinase catalytic subunit alpha) inhibits [this gene product] [HPRD, PhosphoPoint, PhosphoSite, SIGNOR, iPTMnet, phosphoELM; PMID 12399457]
PRKCD (Protein kinase C delta type) acts on [this gene product] [HPRD, PhosphoPoint; PMID 8824244]
PRKCE (Protein kinase C epsilon type) acts on [this gene product] [HPRD, PhosphoPoint; PMID 8824244]
PRLHR (Prolactin-releasing peptide receptor) activates [this gene product] [SIGNOR; PMID 31160049]
PTK2B (Protein-tyrosine kinase 2-beta) acts on [this gene product] [HPRD, PhosphoPoint; PMID 10821841]
S1PR3 (Sphingosine 1-phosphate receptor 3) activates [this gene product] [HPRD, KEGG, SIGNOR; PMID 10488065]
SLC52A2 (Solute carrier family 52, riboflavin transporter, member 2) activates [this gene product] [KEGG, SPIKE; PMID 20223821]
TACR3 (Neuromedin-K receptor) activates [this gene product] [SIGNOR; PMID 31160049]
TGFBR1 (TGF-beta receptor type-1) acts on [this gene product] [HPRD, PhosphoPoint; PMID 15761153]
Signalling regulators without a cited paper, each activates [this gene product]: ADRA1D, ANXA1, BUD31, CCKBR, CRHR1, GRM1, IGF1R, ITGA2B, LAP3, NPY1R, PTH1R, S1PR5, SLC33A1, UGGT1 [KEGG]; CD14, CXCL12, ESR1 [Wang]; LPAR4 [KEGG-MEDICUS]; PAWR [Cui2007, Wang]
Signalling regulators without a cited paper, each inhibits [this gene product]: FARP1 [Cui2007, Wang]
Signalling regulators without a cited paper, each acts on [this gene product]: PRKX, PRKY [HPRD, PhosphoSite, phosphoELM]
AR (Androgen receptor) regulates transcription of [this gene product] [HTRIdb; PMID 20610535]
FOXP3 (Forkhead box protein P3) regulates transcription of [this gene product] [HTRIdb; PMID 20554955]
RUNX2 (Runt-related transcription factor 2) induces transcription of [this gene product] [ExTRI, NTNU.Curated; PMID 18625716]
Phosphorylation at Thr203 by PRKACA [HPRD, KEA, PhosphoSite, SIGNOR, phosphoELM; PMID 12399457]; PRKX [HPRD, PhosphoSite, phosphoELM]; PRKY [HPRD, PhosphoSite, phosphoELM]
Binding partners, no direction known: AKAP3 [HPRD, Lit-BM-17; PMID 11696326]; DRD5 [HPRD, SPIKE; PMID 12623966, 16189514]; GNA12 [HPRD, Wang; PMID 10026210]; GNB1 [Cui2007, HINT, Wang; PMID 35271311, 35418682, 36543774, 37673067]; GNGT1 [Cui2007, Wang]; GPR17 [HPRD, SPIKE; PMID 9092554, 16189514]; RIC8A [HINT, HPRD, Lit-BM-17; PMID 12509430, 33961781]; TSHR [HPRD, NetPath, SPIKE; PMID 8552586, 17891229, 16189514]

Intercellular roles and location: adhesion, cell adhesion, intracellular, plasma membrane
SIGNOR pathways: GPCR_HCC; YAP/TAZ regulation
NetPath pathways: Thyroid-stimulating hormone (TSH)

Target: GNA13
Identifier: Q14344
Protein name: Guanine nucleotide-binding protein subunit alpha-13